Arsa, arylsulfatase A (Rattus norvegicus)

Lipid-related gene in the LIPID MAPS Proteome Database (LMP013386). Gene ID 315222. UniProt Q32KK2.

Map Location: 7q34
EC Number: 3.1.6.8
KEGG pathways: Lysosome; Sphingolipid metabolism
Reactome pathways: Glycosphingolipid metabolism; Metabolism; Metabolism of lipids and lipoproteins; Metabolism of proteins; Post-translational protein modification; PTM: gamma carboxylation, hypusine formation and arylsulfatase activation; Sphingolipid metabolism; The activation of arylsulfatases
GO function: arylsulfatase activity (IDA); calcium ion binding (IEA); cerebroside-sulfatase activity (IEA)
GO process: autophagy (IDA); binding of sperm to zona pellucida (IEA); central nervous system development (IDA); response to estrogen (IDA); response to ethanol (IDA); response to methylmercury (IDA); response to nutrient (IDA); response to pH (IDA)
GO component: acrosomal vesicle (IDA); cytoplasm (IDA); endosome (IDA); extracellular space (IDA); extracellular vesicular exosome (IEA); extrinsic component of external side of plasma membrane (IDA); integral component of membrane (IEA); lysosome (IDA)
Domains: Alkaline phosphatase-like, alpha/beta/alpha; Alkaline-phosphatase-like, core domain; Sulfatase; Sulfatase, conserved site